MNXR175017: xenobiotic-transporting ATPase

Reaction: H(+) [side 1] + ADP [side 1] + ciprofloxacin [side 2] + phosphate [side 1] = ATP [side 1] + ciprofloxacin [side 1] + H2O [side 1]
Mass and charge balanced. Transport between compartments.
Compounds:
- H(+) (MNXM1; mnx:PROTON), H, charge 1, SMILES [H+]
- ADP (MNXM40333; chebi:456216), C10H12N5O10P2, charge -3, SMILES NC1=NC=NC2=C1N=CN2[C@@H]1O[C@H](COP(=O)([O-])OP(=O)([O-])[O-])[C@@H](O)[C@H]1O
- ciprofloxacin (MNXM46876; chebi:100241), C17H18FN3O3, charge 0, SMILES O=C(O)C1=CN(C2CC2)C2=CC(N3CCNCC3)=C(F)C=C2C1=O
- phosphate (MNXM9; chebi:43474), HO4P, charge -2, SMILES [H]OP(=O)([O-])[O-]
- ATP (MNXM3; chebi:30616), C10H12N5O13P3, charge -4, SMILES NC1=NC=NC2=C1N=CN2[C@@H]1O[C@H](COP(=O)([O-])OP(=O)([O-])OP(=O)([O-])[O-])[C@@H](O)[C@H]1O
- H2O (WATER; mnx:WATER), H2O, charge 0, SMILES [H]O[H]
EC numbers: 3.6.3.44 (Transferred entry: 7.6.2.2)

The same reaction in each source database:
- ModelSEED rxn18714 (xenobiotic-transporting ATPase; 3.6.3.44-RXN.ce.metaexp.CPD-12843_CPD-12843; ATP phosphohydrolase (steroid-exporting); ATP phosphohydrolase (xenobiotic-exporting); MDR protein; P-glycoprotein; PDR protein; multidrug-resistance protein; pleiotropic-drug-resistance protein; steroid-transporting ATPase): H2O [inside] + ATP [inside] + Ciprofloxacin [inside] = ADP [inside] + Phosphate [inside] + H+ [inside] + Ciprofloxacin [outside]
